Pathway figure: Differential Expression of MicroRNA and Predicted Targets in Pulmonary Sarcoidosis
Paper: Differential Expression of MicroRNA and Predicted Targets in Pulmonary Sarcoidosis. Elliott D. Crouser, et al. Biochem Biophys Res Commun. ;417(2):886-891. PMC4041713, F2
Candidate Homo sapiens genes, from OCR of the figure and alias matching: MAPK3, BMPR1A, GDF6, SMAD4, BMPR2, SMURF1, IFNG, SMAD7, THBS1, SP1, TGFBR2, SMAD2, E2F5, RBL2, ZFYVE16, LEFTY2

Caption: DIANA-mirPath was used to predict the most likely molecular pathways targeted by PCR-validated DE-miRNAs in sarcoidosis lung tissue and identified the TGFβ pathway as the most likely candidate. The arrows represent activation, whereas the hammerheads represent inhibition. The molecular components of the TGFβ signaling pathway and their putative interactions were derived from the KEGG pathway database.
